Automatic matches of the figure's words to Homo sapiens gene names (unchecked): MC1R, MITF, TYRP1

Caption: Signaling pathways regulating melanin synthesis. The regulation of melanin synthesis is associated with various signaling pathways, including the MC1R/α-MSH signaling pathway, the PI3K/Akt signaling pathway, the Wnt/β-catenin signaling pathway, the MAPK signaling pathway, and the NO signaling pathway. SCF: Stem cell factor; MC1R: Melanocortin 1 receptor; α-MSH: α-Melanocyte stimulating hormone; ACTH: Adrenocorticotropic hormone; NO: Nitric oxide; GSK3β: Glycogen synthase kinase 3 β; sGCR: Soluble guanylate cyclase receptors; cGMP: Cyclic guanosine monophosphate; PKA: Protein kinase A; AC: Adenylyl cyclase; PI3K: Phosphoinositide 3-kinase; CBP: CREB-binding protein; MITF: Microphthalmia-associated transcription factor; TYR: Tyrosinase; TYRP-1: Tyrosinase-related protein 1; TYRP-2: Tyrosinase-related protein 2; LRP-5/6: Lipoprotein receptor-related protein 5/6; LEF-TCF: Lymphoid enhancer factor/T-cell factor
Paper: Research progress on pathogenesis of skin pigmentation in chronic liver disease. Tianqi Liu, et al. Biomol Biomed. 2025 Jun 1;25(6). PMC12042674, F2
Pathway figure: Signaling pathways regulating melanin synthesis
